Pathway figure: Interplay between Cell Death and Cell Proliferation Reveals New Strategies for Cancer Therapy
Paper: Interplay between Cell Death and Cell Proliferation Reveals New Strategies for Cancer Therapy. Luke V. Loftus, et al. Int J Mol Sci. 2022 May;23(9):4723. PMC9105727, F3

Caption: Cell cycle-mediated cell death occurs through non-immunogenic death pathways. (a) Cyclin-dependent kinase (CdK) inhibitors act in response to many stressors to arrest the cell cycle and increase autophagic flux. When damage cannot be resolved, autophagy is terminated and the cell commits to apoptosis. Cell death from mitotic catastrophe also proceeds through apoptosis. (b) When the apoptosis pathway is compromised or inhibited, as is commonly seen in cancer, cell death may occur through other pathways. Prolonged cell cycle arrest can lead to sustained autophagy and presumably lead to autophagy-dependent cell death (ADCD). During a mitotic catastrophe, spontaneous ripoptosome formation could enable necroptosis without TNF signaling. Blue death programs are immunogenic; yellow are non-immunogenic.
